A model for illustrating distinct anti-inflammatory mechanisms of PGRN and current anti-TNFA therapy
Progranulin: A growth factor, a novel TNFR ligand and a drug target. Chuan-ju Liu, et al. Pharmacol Ther. ;133(1):124-132. PMC4429904, Figure 1

A model for illustrating distinct anti-inflammatory mechanisms of PGRN and current anti-TNFα therapy. TNFα binds to TNFR1 and mediates inflammation. Currently-marked anti-TNFα therapies, exemplified by infliximab (Remicade), bind to TNFα ligand and in turn block TNFα-mediated inflammation; however, PGRN and its derived Atsttrin exert their anti-inflammatory action via direct binding to and by occupying TNFR1. Note that PGRN-mediated activation of the protective PGRN/TNFR2 pathway is not included in this model.

Automatic matches of the figure's words to Homo sapiens gene names (unchecked): GRN, TNFRSF1A, TNF
